Caption: a) Proposed MB degradation pathway during the (photo)catalysis process. Conceptual schematic representation of the photocatalyzed degradation mechanism: Path One b), Path Two c), and the dark catalyzed degradation mechanism of Path Three (c)
Paper: Facet‐dependent Heterogeneous Fenton Reaction Mechanisms on Hematite Nanoparticles for (Photo)catalytic Degradation of Organic Dyes. Ping Chen, et al. Adv Sci (Weinh). 2025 Nov;12(43). PMC12631832, F4
Pathway figure: a) Proposed MB degradation pathway during the (photo)catalysis process
